Possible Drosophila melanogaster genes, matched automatically to the figure's text: lbe, Bcat, BckdhA, Coa, CG6984, Me, scu, te, CG15093, CG17896, SmE

Caption: Enzymes identified as miR-277 targets are boxed and identified by CG number. Red boxes required Z > 3 in Anopheles. Blue boxes required Z > 2 in Anopheles. In addition to the predicted targets, the other enzymes for which the gene has been identified in Drosophila are shaded in green. The metabolic pathway chart is from http://www.genome.ad.jp/kegg/pathway/map/map00280.html.
Paper: Identification of Drosophila MicroRNA Targets. Alexander Stark, et al. PLoS Biol. 2003 Dec;1(3):e60. PMC270017, F6
Pathway figure: Identification of Drosophila MicroRNA Targets
